Curated chemical-gene interactions, Comparative Toxicogenomics Database
Organism: Gobiocypris rarus

Effects on cell and tissue processes:
- [bisphenol A affects lipid metabolic process] which results in increased abundance of the compound, in Testis (PMID 37742580)

Compound: Phosphatidylserines (MeSH D010718)
